Pathway figure: Current Status of Xenotransplantation and Prospects for Clinical Application
Paper: Current Status of Xenotransplantation and Prospects for Clinical Application. Richard N. Pierson, et al. Xenotransplantation. ;16(5):263-280. PMC2866107, F5
Candidate Homo sapiens genes, from OCR of the figure and alias matching: VWF, APC, TF, TFPI

Caption: Coagulation is occurring continuously within the blood stream, but is normally restrained by a network of inhibitory pathways involving endothelial proteins such as thrombomodulin and tissue factor pathway inhibitor (TFPI) (Panel A). Increased coagulation is normally initiated when endothelium retracts or becomes “activated” by injury, in part because von Willebrand factor (vWF) is expressed and tissue factor (TF) is liberated into the circulation. The coagulation cascade then becomes amplified by the factors shown (VIIa/TF complex, IXa and Xa) which in turn activate thrombin. Thrombin amplifies the clotting cascade by a) activating XIa (not shown), b) activating platelets, c) cleaving fibrinogen into fibrin monomers that form the primary clot matrix, and d) activating factor XIIIa (not shown), which cross-links fibrin monomers into an insoluble clot.TFPI and thrombomodulin normally inhibit coagulation on healthy endothelium, while soluble antithrombins inhibit thrombin by forming a complex with its active site.Porcine EC activation – whether by xenoantibodies, complement, or other factors – results in loss of natural anticoagulant proteins (TFPI, thrombomodulin) and acquisition of a procoagulant phenotype (Panel B). In addition functional incompatibilities in the coagulation system between pigs and humans cause both inappropriate or accelerated thrombin formation and inefficient restraint of clot activation. Our current hypothesis is that xenografts succumb to an otherwise insignificant humoral or cellular immune response which amplifies endothelial injury and intravascular thrombosis, and becomes manifest as TM.Blue arrows designate cascade amplification steps, while red lines identify loci of inhibition. The relative intensity of clot formation, the net product of coagulation pathway enzyme effects, is symbolized by arrow weight at the thrombin and fibrin steps. Pathways where pig endothelial proteins inefficiently dampen coagulation are indicated with hatchmarked red lines in Panel B. For simplicity, only the activated clotting factor intermediaries and key points at which regulation occurs are shown.
